Adenosylcobalamin biosynthesis in Thermosynechococcus vestitus (strain NIES-2133 / IAM M-273 / BP-1)

Class: Cofactor biosynthesis

Member: Cobalt transport protein CbiM, gene cbiM (tll2442), UniProt Q8DG81
  Location: Cell inner membrane; Multi-pass membrane protein
  Function: Part of the energy-coupling factor (ECF) transporter complex CbiMNOQ involved in cobalt import.
  Evidence for the pathway: by sequence model
Member: Cobyric acid synthase, gene cobQ (tll1716), UniProt Q8DI74
  Function: Catalyzes amidations at positions B, D, E, and G on adenosylcobyrinic A,C-diamide. NH(2) groups are provided by glutamine, and one molecule of ATP is hydrogenolyzed for each amidation.
  Evidence for the pathway: by sequence model

Sub-pathway: cob(II)yrinate a,c-diamide from sirohydrochlorin (anaerobic route)
Step 6 of 10: Cobalt-precorrin-5B C(1)-methyltransferase, gene cbiD (tlr0767), UniProt Q8DKT8, EC 2.1.1.195
  Co-precorrin-5B + S-adenosyl-L-methionine = Co-precorrin-6A + S-adenosyl-L-homocysteine [RHEA:26285]
  Evidence for the pathway: by sequence model

Sub-pathway: adenosylcobalamin from cob(II)yrinate a,c-diamide
Step 7 of 7: Adenosylcobinamide-GDP ribazoletransferase, gene cobS (tll1337), UniProt Q8DJ91, EC 2.7.8.26
  alpha-ribazole + adenosylcob(III)inamide-GDP = adenosylcob(III)alamin + GMP + H(+) [RHEA:16049]
  alpha-ribazole 5'-phosphate + adenosylcob(III)inamide-GDP = adenosylcob(III)alamin 5'-phosphate + GMP + H(+) [RHEA:23560]
  Cofactors: Mg(2+)
  Location: Cell inner membrane; Multi-pass membrane protein
  Evidence for the pathway: by sequence model
